TOMM6: pathway-derived functional interactions
Reactome functional interaction network. Organism: Homo sapiens.

- TOMM6 acts on [catalysis, same complex] TOMM40.
- TOMM6 acts on [catalysis] PINK1.
- TOMM6 is functionally linked, without direction, to [same complex] TOMM20, TOMM22, TOMM5, TOMM7, TOMM70.